AEBP2 (AE binding protein 2)
Signalling relations curated in SPIKE. Organism: Homo sapiens.

Upstream: ATM regulates (effect not stated) AEBP2 by phosphorylation [Matsuoka 2007, PMID 17525332]
Interacts with: LDOC1 (IP) [PMID 16189514]; RALYL (Y2H) [PMID 16189514]